Immune activation by HSP-based anticancer vaccines
Extracellular HSPs: The Complicated Roles of Extracellular HSPs in Immunity. Stuart K. Calderwood, et al. Front Immunol. 2016;7:159. PMC4842758, Figure 1

Immune activation by HSP-based anticancer vaccines. The HSP–peptide complexes that comprise the anticancer vaccine are shown to interact with APC after vaccination of host. The vaccines can efficiently (1) cause cross-presentation of tumor antigen and, thus, prime CD8+ T lymphocytes as well as activating CD4+ T cells through the (2) class II pathway. However, many investigations suggest that HSPs may not have major effects on (3) inflammatory signaling and may require combination with agents with adjuvant activity or inflammatory cell killing. Gray spheres indicate nuclei.
